Curated chemical-gene interactions, Comparative Toxicogenomics Database
Organism: Rattus norvegicus

The compound results in decreased expression of mRNA:
- Trpa1, Trpv1 (PMID 25077949)
- Tnf (PMID 18460982)

The compound results in increased expression of mRNA:
- Il10 (PMID 18460982)

The compound results in increased expression of protein:
- Il10 (PMID 18460982)

The compound binds to protein:
- Trpv1 (PMID 12237342)

The compound results in increased activity of protein:
- Trpv1 (PMID 11358970)

Interactions in context:
- the compound inhibits the reaction [anandamide results in increased expression of FOS protein] (PMID 15601931)
- the compound inhibits the reaction [Cyclophosphamide results in increased expression of FOS protein] (PMID 15217452)
- capsazepine inhibits the reaction [the compound promotes the reaction [TRPV1 protein binds to TRPV1 protein]] (PMID 11358970)
- Cyclosporine affects the reaction [the compound affects the reaction [[Sodium Chloride co-treated with benzamil] results in increased activity of TRPV1 protein]] (PMID 19553475)
- Docosahexaenoic Acids inhibits the reaction [the compound binds to and results in increased activity of TRPV1 protein] (PMID 17038422)
- Eicosapentaenoic Acid inhibits the reaction [the compound binds to and results in increased activity of TRPV1 protein] (PMID 17038422)
- Ionomycin inhibits the reaction [the compound affects the reaction [[Sodium Chloride co-treated with benzamil] results in increased activity of TRPV1 protein]] (PMID 19553475)
- JYL 1421 inhibits the reaction [the compound binds to TRPV1 protein] (PMID 12237342)
- KJM 429 inhibits the reaction [the compound binds to TRPV1 protein] (PMID 12237342)
- N-(3-methoxyphenyl)-4-chlorocinnamanilide inhibits the reaction [the compound affects the reaction [[Sodium Chloride co-treated with benzamil] results in increased activity of TRPV1 protein]] (PMID 19553475)
- the compound affects the reaction [[Sodium Chloride co-treated with benzamil] results in increased activity of TRPV1 protein] (PMID 19553475)
- the compound binds to and results in increased activity of TRPV1 protein (PMID 17038422)
- the compound promotes the reaction [Calcium Chloride results in increased activity of TRPV1 protein] (PMID 19553475)
- the compound promotes the reaction [TRPV1 protein binds to TRPV1 protein] (PMID 11358970)
- Tacrolimus affects the reaction [the compound affects the reaction [[Sodium Chloride co-treated with benzamil] results in increased activity of TRPV1 protein]] (PMID 19553475)
- Tetradecanoylphorbol Acetate affects the reaction [the compound affects the reaction [[Sodium Chloride co-treated with benzamil] results in increased activity of TRPV1 protein]] (PMID 19553475)
- Tetradecanoylphorbol Acetate inhibits the reaction [the compound binds to TRPV1 protein] (PMID 15363968)

Effects on cell and tissue processes:
- the compound inhibits the reaction [Acrolein results in increased blood circulation], in Meningeal Arteries (PMID 25077949)
- the compound inhibits the reaction [Capsaicin results in increased blood circulation], in Meningeal Arteries (PMID 25077949)
- the compound results in increased vasoconstriction, in Arterioles (PMID 16196077)

Compound: resiniferatoxin (MeSH C024353)
